Riboflavin biosynthesis in Streptomyces griseus subsp. griseus (strain JCM 4626 / CBS 651.72 / NBRC 13350 / KCC S-0626 / ISP 5235)

Class: Cofactor biosynthesis

Sub-pathway: riboflavin from 2-hydroxy-3-oxobutyl phosphate and 5-amino-6-(D-ribitylamino)uracil
Step 1 of 2: 6,7-dimethyl-8-ribityllumazine synthase, gene ribH (SGR_6093), UniProt B1W4A5, EC 2.5.1.78
  (2S)-2-hydroxy-3-oxobutyl phosphate + 5-amino-6-(D-ribitylamino)uracil = 6,7-dimethyl-8-(1-D-ribityl)lumazine + phosphate + 2 H2O + H(+) [RHEA:26152]
  Function: Catalyzes the formation of 6,7-dimethyl-8-ribityllumazine by condensation of 5-amino-6-(D-ribitylamino)uracil with 3,4-dihydroxy-2-butanone 4-phosphate. This is the penultimate step in the biosynthesis of riboflavin.
  Evidence for the pathway: by sequence model
